pgpA (Phosphatidylglycerophosphatase A, P18200), Escherichia coli K-12

Lipid metabolism enzyme curated in SwissLipids (SLP:000000222). Curated reactions: 1.

1. 1,2-diacyl-sn-glycero-3-phospho-(1'-sn-glycerol-3'-phosphate) + H2O => phosphate + 1,2-diacyl-sn-glycero-3-phospho-(1'-sn-glycerol) (RHEA:33752)